Organism: Rhizobium sp. NGR234
Source: RegPrecise 3
Regulator type: Transcription factor
Regulation mode: repressor
Size: 31 genes in 12 operons
Method: comparative genomics reconstruction; positions are relative to the first gene's start codon

Regulated operons:
Operon hmuS-hmuT-hmuU
  Sites: CTTGACTGCAACTATCCGG at -82 (score 4); TATGAGTAATGCAGTCAAG at -44 (score 4.9)
  hmuS (NGR_c24570): Hemin transport system, degrading protein
  hmuT (NGR_c24580): Hemin ABC transporter, periplasmic protein
  hmuU (NGR_c24590): Hemin ABC transporter, permease protein
Operon sufS2-sufB-sufC-sufD-sufS-PF01883-sufA
  Site: CTTGACGAAAGCAGTCAGC at -172 (score 4.5)
  sufS2 (NGR_c15400): Cysteine desulfurase (EC 2.8.1.7)
  sufB (NGR_c15410): ABC transporter involved in Fe-S cluster assembly, permease protein
  sufC (NGR_c15420): ABC transporter involved in Fe-S cluster assembly, ATP-binding protein
  sufD (NGR_c15430): ABC transporter involved in Fe-S cluster assembly, permease protein
  sufS (NGR_c15440): Cysteine desulfurase (EC 2.8.1.7), SufS subfamily
  PF01883 (NGR_c15450): PaaD-like protein (DUF59) involved in Fe-S cluster assembly
  sufA (NGR_c15460): Iron binding protein SufA for iron-sulfur cluster assembly
Operon irp6A-irp6A-irp6B-irp6C
  Site: GTTGACTGGTAAAGTCATG at -59 (score 5.1)
  irp6A (NGR_b11200): iron ABC transporter, periplasmic protein
  irp6A (NGR_b11210): iron ABC transporter, periplasmic protein
  irp6B (NGR_b11220): iron ABC transporter, permease protein
  irp6C (NGR_b11230): iron ABC transporter, ATP-binding protein
Operon exbB-exbD
  Site: CATGATTATTATACTCCAG at -132 (score 4.6)
  exbB (NGR_c13490): Ferric siderophore transport system, proton channel protein ExbB
  exbD (NGR_c13500): Ferric siderophore transport system, proton channel protein ExbD
Operon fhuA2-fhuF-PF01497
  Sites: CATGACTTTAATAGTCATA at -100 (score 5.4); CATGAGTGATTAAGTCATC at -57 (score 5)
  fhuA2 (NGR_c21740): TonB-dependent siderophore receptor
  fhuF (NGR_c21750): Ferric reductase (1.6.99.14)
  PF01497 (NGR_c21760): Putative periplasmic substrate-binding transport protein, FepB-like
Operon PF06904
  Site: CATGAGTAAAAAAATCAAT at -138 (score 4.5)
  PF06904 (NGR_c23530): extensin-like protein
Operon cycF-cycG
  Site: CATGAATTTAAAATTCATG at -190 (score 5)
  cycF (NGR_c07330): Cytochrome c-556
  cycG (NGR_c07340): diheme cytochrome c-553
Operon PF00501
  Site: CTTGACGACGAGAGTCAGC at -41 (score 4.1)
  PF00501 (NGR_c09100): Long-chain-fatty-acid--CoA ligase (EC 6.2.1.3)
Operon bfd-bfr
  Site: GTTGACGGCAAATGTCCTC at -11 (score 3.9)
  bfd (NGR_c31850): Bacterioferritin ferredoxin
  bfr (NGR_c31840): bacterioferritin (Cytochrome B-1) (Cytochrome B-557)
Operon hmuR
  Site: ATTGATTTTTTTACTCATG at -1 (score 4.5)
  hmuR (NGR_c23520): TonB-dependent iron siderophore receptor protein
Operon PF10087-NGR_c24530-PF03992
  Sites: TATGATTAAAAAACTCATG at -149 (score 4.9); CTTTACTATGATTATCAAG at -124 (score 4.2)
  PF10087 (NGR_c24540): hypothetical protein
  NGR_c24530: hypothetical protein
  PF03992 (NGR_c24520): Hypothetical monooxygenase
Operon NGR_c24560-tonB
  Sites: CTTGACTGCATTACTCATA at -118 (score 4.9); CCGGATAGTTGCAGTCAAG at -80 (score 4)
  NGR_c24560: hypothetical protein
  tonB (NGR_c24550): Ferric siderophore transport system energy transducer

Regulon: RirA regulon
Biological process: Iron homeostasis
Effector: Iron ion, (Fe2+)
Regulator family: Rrf2
Regulator locus tag: NGR_c03450
Regulog: RirA - Rhizobiales
